MNXR185679: reaction in the MetaNetX namespace

Reaction: C15812 (MNXM163766) + a reduced two electron carrier (MNXM36) + a carboxy-adenylated-[ThiS sulfur-carrier protein] (MNXM8251) = an [L-cysteine desulfurase] (MNXM6308) + AMP (MNXM728294) + Thiocarboxyadenylated-ThiS-Proteins (MNXM730271) + Acceptor (MNXM8975)
Not balanced or not checked.
Compounds:
- C15812 (MNXM163766; seedM:cpd14548)
- a reduced two electron carrier (MNXM36; metacycM:Donor-H2), H4*, charge 0, SMILES [H][*]([H])([H])[H]
- a carboxy-adenylated-[ThiS sulfur-carrier protein] (MNXM8251; metacycM:Adenylated-ThiS-Proteins), C14H18N7O9P*, charge -1, SMILES [*]NCC(=O)NCC(=O)OP(=O)([O-])OC[C@H]1O[C@@H](N2C=NC3=C2N=CN=C3N)[C@H](O)[C@@H]1O
- an [L-cysteine desulfurase] (MNXM6308; metacycM:L-Cysteine-Desulfurases), C3H5NOS*2, charge 0, SMILES [*]N[C@@H](CS)C([*])=O
- AMP (MNXM728294; chebi:456215), C10H12N5O7P, charge -2, SMILES NC1=NC=NC2=C1N=CN2[C@@H]1O[C@H](COP(=O)([O-])[O-])[C@@H](O)[C@H]1O
- Thiocarboxyadenylated-ThiS-Proteins (MNXM730271; seedM:cpd28259), C4H7N2O2S*, charge 0, SMILES [*][NH2+]CC(=O)NCC(=O)[S-]
- Acceptor (MNXM8975; keggC:C00028)
EC numbers: 2.8.1.M3

The same reaction in each source database:
- ModelSEED rxn44355: C15812 + Adenylated-ThiS-Proteins + Donor-H2 = AMP + H+ + Acceptor + L-Cysteine-Desulfurases + Thiocarboxyadenylated-ThiS-Proteins
